Type: protein
Organism: Homo sapiens

Targets:
1. [this protein] up-regulates LRP1 by binding. PMID 8626456
2. [this protein] down-regulates the activity of F10 by cleavage. PMID 31030036
3. [this protein] down-regulates the activity of F11 by cleavage. PMID 31030036
4. [this protein] down-regulates the activity of F12 by cleavage. PMID 31030036
5. [this protein] down-regulates the activity of F2 by cleavage. PMID 31030036
6. [this protein] down-regulates the activity of F9 by cleavage. PMID 31030036

Regulator: SERPINC1
Identifier: P01008
Protein name: Antithrombin-III